# CUL5 (cullin 5)

Organism: Homo sapiens
Source: PhosphoSitePlus regulatory sites

Modified sites with a known effect (1):
- S730 phosphorylation: MKMRKKIsNAQLQTE | domain Cullin_Nedd8 | function: intracellular localization; activity, inhibited; neddylation; phosphorylation | process: cell cycle regulation; cell growth, inhibited; cell growth, altered | PMID 10898738; 12917106; 19917606; 21635549

Protein type: UBIQUITIN LIGASE; Ubiquitin conjugating system; Ubiquitin ligase
UniProt: Q93034
